DMD: innate immunity interactions
Curated in InnateDB. Organism: Homo sapiens.

APP interacts with DMD (physical association). protein array, PMID 21832049
DMD interacts with POLR2F (transcriptional regulation; DMD dna). chromatin immunoprecipitation assay, lymphocyte, Burkitt lymphoma cell line, PMID 23994473